Pathway figure: Central metabolic routes and the aromatic compounds biosynthesis showing key metabolites and the genes involved in their transformation
Paper: Physiological and Transcriptional Characterization of Escherichia Coli Strains Lacking Interconversion of Phosphoenolpyruvate and Pyruvate When Glucose and Acetate are Coutilized. Andrea Sabido, et al. Biotechnol Bioeng. 2013 Jun;111(6):1150-1160. PMC4278548, F1
Possible Homo sapiens genes, matched automatically to the figure's text: ACE, AAMP, CIT, PPY, AN, MAL

Caption: Central metabolic routes and the aromatic compounds biosynthesis showing key metabolites and the genes involved in their transformation. (a) Central carbon metabolism showing RT-qPCR values of upregulated genes (1.6-fold or higher) or downregulated genes (−1.6-fold or lower) in parentheses for the strain PB12 pykAF−ppsA− and underlined in parentheses for strain PB11 pykAF−ppsA−. Reactions and deleted genes from the PEP–PYR node are indicated with discontinuous arrows and highlighted in boxes respectively. The RT-qPCR values of all the genes are presented in . The abbreviations are as follows: glucose (GLC), glucose-6-phosphate (G6P), fructose-6-phosphate (F6P), fructose-1,6-phosphate (F1,6P), dihydroxyacetone phosphate (DHAP), glyceraldehyde-3-phosphate (G3P), glyceraldehyde-1,3-phosphate (G1,3P), 3-phosphoglycerate (3PG), 2-phosphoglycerate (2PG), phosphoenolpyruvate (PEP), pyruvate (PYR), acetate (Ace), acetyl-CoA (AcCoA), acetyl-phosphate (Ac-P), acetyl-AMP (A-AMP), citrate (CIT), isocitrate (ICT), glyoxylate (GOx), α-ketoglutarate (α-KG), succinyl-coenzyme A (SUC-CoA), succinate (SUC), fumarate (FUM), malate (MAL), oxaloacetate (OAA), 6-phosphogluconolactone (6PGNL), 6-phosphogluconate (6PGNT), ribulose-5-phosphate (RU5P), ribose-5-phosphate (R5P), xylulose-5-phosphate (X5P), seudoheptulose-7-phosphate (S7P), erythrose-4-phosphate (E4P), and 3-deoxy-c-arabino-heptulosonate-7-phosphate (DAHP); (b) the common aromatic pathway leading to l-Phe, l-Tyr, and l-Trp and other compounds. Genetic modifications performed in this study are shown with plasmid-expressed genes underlined, chromosomal integrated genes in parentheses and inactivated genes with a cross (details in Materials and Methods and Supplementary file 1). Consecutive arrows indicate more than one catalytic step. The abbreviations are as follows: 3-dehydroshikimic acid (DHS), shikimic acid (SA), shikimate 3-phosphate (S3P), chorismate (CHO), l-tryptophan (l-Trp), prephenate (PPA), 4-hydroxyphenylpyruvate (HPP), phenylpyruvate (PPY), l-tyrosine (l-Tyr), l-phenylalanine (l-Phe), and l-Glutamate (l-Glu).
